Reaction: Cytoplasmic O antigen group O:48 partial repeat unit (1) on undecaprenyl diphosphate carrier + acetyl-CoA = Cytoplasmic O antigen group O:48 repeat unit on undecaprenyl diphosphate carrier + CoA
Not balanced or not checked.
Compounds:
- Cytoplasmic O antigen group O:48 partial repeat unit (1) on undecaprenyl diphosphate carrier (MNXM1094394; biggM:udcpdpgalnac_a1_3_fucnam_a2_3_neu5ac)
- acetyl-CoA (MNXM1104266; chebi:57288), C23H34N7O17P3S, charge -4, SMILES CC(=O)SCCNC(=O)CCNC(=O)[C@H](O)C(C)(C)COP(=O)([O-])OP(=O)([O-])OC[C@H]1O[C@@H](N2C=NC3=C2N=CN=C3N)[C@H](O)[C@@H]1OP(=O)([O-])[O-]
- Cytoplasmic O antigen group O:48 repeat unit on undecaprenyl diphosphate carrier (MNXM1094395; biggM:udcpdpgalnac_a1_3_fucnam_a2_3_neu5acOac)
- CoA (MNXM727276; chebi:57287), C21H32N7O16P3S, charge -4, SMILES CC(C)(COP(=O)([O-])OP(=O)([O-])OC[C@H]1O[C@@H](N2C=NC3=C2N=CN=C3N)[C@H](O)[C@@H]1OP(=O)([O-])[O-])[C@@H](O)C(=O)NCCC(=O)NCCS

The same reaction in each source database:
- BiGG: Coenzyme A + Cytoplasmic O antigen group O:48 repeat unit on undecaprenyl diphosphate carrier = Acetyl-CoA + Cytoplasmic O antigen group O:48 partial repeat unit (1) on undecaprenyl diphosphate carrier

Names: Sugar O-acyltransferase

Source identifiers: BiGG ACTOA48
MetaNetX MNXR154411
